Organism: Rattus norvegicus
Source: PhosphoSitePlus kinase-substrate dataset
Notation: residue and position, then seven residues on each side, with modifiable residues in lower case

Substrates (1):
- Crtc1 (CREB regulated transcription coactivator 1): S215 KAGSRPKsCEVPGIN in TORC_M (in vivo, human kinase); S215 KAGSRPKsCEVPGIN in TORC_M (in vitro)

Kinase: Pak4 (p21 (RAC1) activated kinase 4)
